Coenzyme F420 biosynthesis in Chloroflexus aurantiacus (strain ATCC 29366 / DSM 635 / J-10-fl)

Class: Cofactor biosynthesis

Member: Phosphoenolpyruvate guanylyltransferase, gene fbiD (Caur_0203), UniProt A9WC63, EC 2.7.7.105
  phosphoenolpyruvate + GTP + H(+) = enolpyruvoyl-2-diphospho-5'-guanosine + diphosphate [RHEA:30519]
  Evidence for the pathway: by sequence model
